CREBBP (CREB binding protein)
Signalling relations curated in SPIKE. Organism: Homo sapiens.

- Member of: PML-NB  (complex); CBP-PIAS3-SMAD3 (complex); CREB-CBP (complex); CREBBP/EP300 (family); MYB-CREBBP (complex)
- Upstream: ATM regulates (effect not stated) CREBBP by phosphorylation
- Upstream: CHUK activates (+) the regulation of NFkB by CREBBP, acting on CREBBP [Yamamoto 2003, PMID 12789342]
- Upstream: CHUK activates (+) the regulation of NFkB Complex by CREBBP, acting on CREBBP [Yamamoto 2003, PMID 12789342]
- Upstream: CTNNB1 activates (+) CREBBP by physical interaction [Takemaru 2000, PMID 10769018]
- Upstream: CREB1 activates (+) CREBBP by physical interaction [Mayr 2001, PMID 11483993]
- Upstream: STAT1 inhibits (-) the regulation of MMP9 by CREBBP by physical interaction, acting on CREBBP [Ma 2005, PMID 15894584]
- Upstream: KAT2B activates (+) CREBBP by physical interaction [Ueda 2007, PMID 17496784]
- Upstream: ATR regulates (effect not stated) CREBBP by phosphorylation. Stokes et al (Comb Lab) [Stokes 2007, PMID 18077418]
- Upstream: RELA inhibits (-) the regulation of NFE2L2 by CREBBP by physical interaction, acting on CREBBP [Liu 2008, PMID 18241676]
- Upstream: HDAC3 inhibits (-) CREBBP by indirect. Deacetylation pf target genes of CREBBP-NFE2L2 (NRF2). The hipoacetylation mediates
silencing of the corresponding NRF2 targeting genes [Liu 2008, PMID 18241676]
- Upstream: HTT inhibits (-) CREBBP. Extracted automatically from Kegg XML filespath:hsa05040
- Upstream: SPI1 regulates (effect not stated) CREBBP by transcription regulation [Pongubala 1993, PMID 8456286]
- Downstream: CREBBP activates (+) E2F1/DP1*. Acetylation of E2F1 (or activators E2Fs) on 3 lysine residues by PCAF increases its DNA-binding activity, stabilizes the protein and stimulates its transactivation potentiel.PMID: 15126619Stabilisation of E2F1 by acetylation of Lys-117, Lys-120 and Lys-125 by PCAF and, to a lesser extent,p300 acetyltransferases.PMID: 15123636Acetylated lysines on E2F1 are conserved and acetylated on E2F2 and E2F3.Acetylation by p300/CBP.PMID: 10753885 Generated from Curie catalysis re64_c_s221 and reaction (re64) [Calzone 2008, PMID 18319725] [Marzio 2000, PMID 10753885] [Frolov 2004, PMID 15126619]
- Downstream: CREBBP activates (+) CYP11A1 by transcription regulation [Fang 2011, PMID 21826657]
- Downstream: CREBBP activates (+) STAR by transcription regulation [Fang 2011, PMID 21826657]
- Downstream: CREBBP activates (+) ASAH2B by acetylation [Allis 2007, PMID 18022353]
- Downstream: CREBBP activates (+) MYB by acetylation [Greig 2008, PMID 18585056]
- Downstream: CREBBP activates (+) NFkB Complex, acting on NFKB1 [Yamamoto 2003, PMID 12789342]
- Downstream: CREBBP activates (+) NFkB, acting on RELB [Yamamoto 2003, PMID 12789342]
- Downstream: CREBBP inhibits (-) CTNNB1 by physical interaction [Li 2007, PMID 17410209]
- Downstream: CREBBP activates (+) H3 by acetylation, acting on H3C7 [Berndsen 2008, PMID 19056256]
- Downstream: CREBBP activates (+) MMP9 by transcription regulation [Ma 2005, PMID 15894584]
- Downstream: CREBBP activates (+) WRN by acetylation [Li 2010, PMID 20428248]
- Downstream: CREBBP activates (+) CTNNB1. Extracted automatically from Kegg XML filespath:hsa04520 [Li 2007, PMID 17410209]
- Downstream: CREBBP activates (+) TDG by acetylation. TDG acetylation state might regulates switching from its function in transcription to its fuction in repair. In the acetylated state TDG is released from the complex with crebbp and the result is increased in transcription by the crebbp transcription facor. [Kovtun 2007, PMID 17129768]
- Downstream: CREBBP activates (+) HIF-1 by physical interaction, acting on ARNT [Kim 2003, PMID 12573436]
- Downstream: CREBBP activates (+) HIF by physical interaction, acting on ARNT [Kim 2003, PMID 12573436]
- Downstream: CREBBP activates (+) SMAD3 by acetylation [Simonsson 2006, PMID 17074756]
- Downstream: CREBBP activates (+) SMAD2 by acetylation [Simonsson 2006, PMID 17074756]
- Downstream: CREBBP activates (+) STAT6 by acetylation [Shankaranarayanan 2001, PMID 11509556]
- Downstream: CREBBP activates (+) H3C14 by acetylation [Shankaranarayanan 2001, PMID 11509556]
- Downstream: CREBBP activates (+) HNF1A by physical interaction [Soutoglou 2000, PMID 10777539]
- Downstream: CREBBP activates (+) the regulation of HNF1A by KAT2B by physical interaction, acting on HNF1A [Soutoglou 2000, PMID 10777539]
- Downstream: CREBBP activates (+) NFE2L2 by physical interaction [Hung 2001, PMID 11154691]
- Interacts with: FOXO4 [PMID 10973497, 15126506]; KMT2A [PMID 11259575]; MAP3K5 (Y2H) [PMID 20936779]; NCOA3 (IP) [PMID 16713569]; HIPK2 (IP) [PMID 16713569]; BCL3 (IP) [PMID 16713569]; CHUK (Y2H) [PMID 12789342, 17145710]; WT1 (IP) [PMID 16713569]; NAP1L1 (Y2H) [PMID 17145710]; MYOD1 (IP) [PMID 16713569]; NFE2L2 [PMID 11683914]; NFIA [PMID 10085123]; MSX1 (IP) [PMID 16713569]; KHDRBS1 (IP) [PMID 16713569]; NCOA2 (Y2H) [PMID 17145710]; ATF2 [PMID 9786917]; NCOA6 (Y2H) [PMID 17145710]; GTF2B [PMID 10196247]; NR3C1 (IP) [PMID 16713569]; GLI3 [PMID 10075717]; FOXO1 [PMID 10973497]; FOXM1 [PMID 15024056]; SNIP1 [PMID 10887155]; MECOM (IP) [PMID 16713569]; EWSR1 (IP) [PMID 16713569]
- Interacts with: EPAS1 [PMID 8917528]; PTMA (IP) [PMID 16713569]; MAPK10 (Y2H) [PMID 20936779]; PPARG (IP) [PMID 10848596, 16713569]; PML (IP) [PMID 16713569]; AR (IP) [PMID 9482849, 16713569]; APC (Y2H) [PMID 20936779]; BRCA1 (IP) [PMID 16713569]; NCOA1 (IP) [PMID 11113179, 16713569]; RBBP4 (IP) [PMID 16713569]; MKNK1 (Y2H) [PMID 20936779]; IKBKG (Y2H) [PMID 17145710]; RELA (IP) [PMID 12881425, 16713569, 18241676]; NMI (Y2H) [PMID 17145710]; TLX1 [PMID 17213805]; HNF4A (IP) [PMID 10085149, 16713569]; SOX9 [PMID 12732631]; SPIB [PMID 11864910]; IKBKB (Y2H) [PMID 17145710]; IRF3 (IP) [PMID 18309294]; JUN (IP) [PMID 16713569]; DAXX (Y2H) [PMID 17145710]; KAT2B [PMID 9687513]; LDLR [PMID 18660751]; SMAD2 (Y2H) [PMID 15231748]
- Interacts with: RUNX1 (IP) [PMID 16917507]; CREB1 [PMID 11123304, 16007092, 17476304]; HIF1A [PMID 17382325]; HTT (IP) [PMID 16713569]; CRTC2 [PMID 17476304]; KLF5 (IP) [PMID 16713569]; SRC (IP) [PMID 16713569]; STAT5A (Y2H) [PMID 17145710]; STAT5B (Y2H) [PMID 17145710]; SREBF2 (IP) [PMID 16713569]; TRIM21 (Y2H) [PMID 17145710]; HNF1B [PMID 15509593]; TP53 (IP) [PMID 10196247, 16713569]